Current model of BR signal transduction
Brassinosteroids. Steven D. Clouse. Arabidopsis Book. 2011;9:e0151. PMC3268510, F9

Current model of BR signal transduction. Brassinolide binds to the extracellular domain of the BRI1 receptor kinase, promoting BRI1 kinase activity. BRI1 then phosphorylates the negative regulator BKI1 on Y211, releasing it from the membrane and allowing BRI1 to associate with BAK1 or its homologs BKK1 and SERK1. BRI1 transphosphorylates BAK1 on KD residues and the activated BAK1 then transphosphorylates BRI1 on specific JM and CT residues, which enhances the signaling capacity of BRI1, leading to phosphorylation of BSK1 and its release from the receptor complex. Activated BSK1 associates with and activates BSU1, which dephosphorylates the BIN2 kinase on Y200, inactivating it. The unphosphorylated forms of BES1 and BZR1 transcription factors then accumulate (with aid of PP2A) and bind to the promoters of BR-regulated target genes, eliciting a specific physiological response such as cell elongation. Positive regulators of the pathway are shown in black, with negative regulators in red. For simplicity the nuclear or cytoplasmic localization of BSU1, BIN2, BES1 and BZR1 are not shown in this model. Reproduced with permission from of Clouse ().

Possible Homo sapiens genes, matched automatically to the figure's text: BAK1, BIN2
